Organism: Mus musculus
Source: CORUM
Cell line: livers of C57BL/6 mice
Purification: coimmunoprecipitation
Reference: PMID 19122674

Subunits (3):
- Akt1 (Akt serine/threonine kinase 1): RAC-alpha serine/threonine-protein kinase
- Arrb2 (arrestin, beta 2): Beta-arrestin-2
- Src (src proto-oncogene, non-receptor tyrosine kinase): Neuronal proto-oncogene tyrosine-protein kinase Src

Complex: Arrb2-Akt-Src complex, insulin induced
Beta-arrestin-2 promotes Akt activation and glucose metabolism through Src.
Functions: protein kinase B signaling; response to insulin
Disease: Loss or dysfunction of beta-arrestin-2 results in deficiency of this signal complexand disturbance of insulin signalling in vivo, thereby contributing to the development of insulin resistance and progression of type 2 diabetes.
